transcription factor Dp-2
KEGG ortholog K09392
Symbol: TFDP2

Pathways
  Cell cycle (map04110)

Functional classification
  KEGG Orthology (KO) > Brite Hierarchies > Protein families: genetic information processing > Transcription factors
  Transcription factors > Eukaryotic type > Helix-turn-helix > Fork head/winged helix cell cycle-controlling factors, DP

Genes in model organisms
  Homo sapiens (human): TFDP2
  Mus musculus (house mouse): Tfdp2
  Rattus norvegicus (rat): Tfdp2
  Danio rerio (zebrafish): tfdp2

References
  Park KK et al. Inhibitory effects of novel E2F decoy oligodeoxynucleotides on mesangial cell proliferation by coexpression of E2F/DP. Biochem Biophys Res Commun 308:689-97 (2003) doi:10.1016/S0006-291X(03)01455-4
